AAK1: pathway-derived functional interactions
Reactome functional interaction network. Organism: Homo sapiens.

- AAK1 is acted on by [activation] ARF6, ARFGAP1.
- AAK1 is functionally linked, without direction, to [same complex, shared input] ACTR2, ACTR3, ADRB2, AGFG1, AMPH, AP2A1, AP2A2, AP2B1, AP2M1, AP2S1, APOB, AREG, ARPC1A, ARPC2, ARPC3, ARPC4, ARPC5, ARRB1, ARRB2, AVP, AVPR2, BIN1, BTC, CBL, CD3D, CD3G, CD4, CFTR, CHRM2, CLTA, CLTB, CLTC, CLTCL1, CTTN, DAB2, DNAJC6, DNM2, DVL2, EGF, EGFR, EPGN, EPS15L1, EREG, FCHO1, FCHO2, FNBP1, FNBP1L, FZD4, GAK, GAPVD1, GRB2, HBEGF, HGS, HIP1, HIP1R, HSPA8, IGF2R, IL7R, ITSN1, KIAA0319, LDLR, LDLRAP1, LRP2, M6PR, NECAP1, OCRL, PACSIN2, PICALM, PIK3C2A, RAB5A, REPS1, REPS2, RPS27A, SCARB2, SGIP1, SH3GL2, SH3KBP1, SLC18A3, SLC2A8, SNX9, STAM, STAM2, STON2, SYNJ1, SYNJ2, SYT1, SYT2, SYT9, TF, TFRC, TGFA, TGOLN2, TRIP10, UBA52, UBB, UBC, VAMP2, VAMP3, VAMP4, VAMP7, VAMP8, WASL, WNT5A.
- AAK1 is inhibited by (-) [inhibition, same complex, shared input] EPN1, EPN2, EPS15.
- AAK1 is inhibited by (-) [inhibition] UBQLN2.